Caption: Mechanisms through which chromosome instability (CIN) and aneuploidy escape the antitumor immune response. Persistent activation of the cGAS-STING pathway and the senescence-associated secretory phenotype (SASP) lead to a chronic inflammatory microenvironment, which impairs the antitumor immune response and facilitates an immunosuppressive microenvironment. Loss of neoantigens and antigen presentation machinery during CIN, along with competitive inhibition by self-peptides attributed to protein imbalance, decreases the immunogenicity of CIN/aneuploid cells.
Paper: Chromosome instability and aneuploidy as context-dependent activators or inhibitors of antitumor immunity. Xiaohong Kuang, et al. Front Immunol. 2022;13:895961. PMC9393846, F2
Pathway figure: Chromosome instability and aneuploidy as context-dependent activators or inhibitors of antitumor immunity
